RHEA:46176: 2-methylpropanoate + ATP + CoA = 2-methylpropanoyl-CoA + AMP + diphosphate

Left side:
- 2-methylpropanoate [isobutyrate]: CHEBI:48944; formula C4H7O2, charge -1; SMILES CC(C)C(=O)[O-]
- ATP [ATP(4−)]: CHEBI:30616; formula C10H12N5O13P3, charge -4; SMILES Nc1ncnc2c1ncn2[C@@H]1O[C@H](COP(=O)([O-])OP(=O)([O-])OP(=O)([O-])[O-])[C@@H](O)[C@H]1O
- CoA [coenzyme A(4−)]: CHEBI:57287; formula C21H32N7O16P3S, charge -4; SMILES CC(C)(COP(=O)([O-])OP(=O)([O-])OC[C@H]1O[C@@H](n2cnc3c(N)ncnc32)[C@H](O)[C@@H]1OP(=O)([O-])[O-])[C@@H](O)C(=O)NCCC(=O)NCCS
Right side:
- 2-methylpropanoyl-CoA [isobutyryl-CoA(4−)]: CHEBI:57338; formula C25H38N7O17P3S, charge -4; SMILES CC(C)C(=O)SCCNC(=O)CCNC(=O)[C@H](O)C(C)(C)COP(=O)([O-])OP(=O)([O-])OC[C@H]1O[C@@H](n2cnc3c(N)ncnc32)[C@H](O)[C@@H]1OP(=O)([O-])[O-]
- AMP [adenosine 5'-monophosphate(2−)]: CHEBI:456215; formula C10H12N5O7P, charge -2; SMILES Nc1ncnc2c1ncn2[C@@H]1O[C@H](COP(=O)([O-])[O-])[C@@H](O)[C@H]1O
- diphosphate [diphosphate(3−)]: CHEBI:33019; formula HO7P2, charge -3; SMILES O=P([O-])([O-])OP(=O)([O-])O
Reaction SMILES (left to right): CC(C)C(=O)[O-].NC1=NC=NC2=C1N=CN2[C@@H]1O[C@H](COP(=O)([O-])OP(=O)([O-])OP(=O)([O-])[O-])[C@@H](O)[C@H]1O.CC(C)(COP(=O)([O-])OP(=O)([O-])OC[C@H]1O[C@@H](N2C=NC3=C2N=CN=C3N)[C@H](O)[C@@H]1OP(=O)([O-])[O-])[C@@H](O)C(=O)NCCC(=O)NCCS>>CC(C)C(=O)SCCNC(=O)CCNC(=O)[C@H](O)C(C)(C)COP(=O)([O-])OP(=O)([O-])OC[C@H]1O[C@@H](N2C=NC3=C2N=CN=C3N)[C@H](O)[C@@H]1OP(=O)([O-])[O-].NC1=NC=NC2=C1N=CN2[C@@H]1O[C@H](COP(=O)([O-])[O-])[C@@H](O)[C@H]1O.O=P([O-])([O-])OP(=O)([O-])O
Status: approved, chemically balanced.
Gene Ontology function: GO:0031955 short-chain fatty acid-CoA ligase activity
Specific form of: a short-chain fatty acid + ATP + CoA = a short-chain fatty acyl-CoA + AMP + diphosphate (RHEA:52860)

Enzymes curated in Swiss-Prot (6 proteins, 5 organisms):
- Humulus lupulus (European hop): CCL4, 2-methylpropanoate--CoA ligase CCL4 (M4IQQ5; physiological direction left-to-right; experimental; PMID:23300257); CCL3, Acetate--CoA ligase CCL3 (M4IS88; physiological direction left-to-right; experimental; PMID:23300257)
- Mus musculus (Mouse): Acsm3, Acyl-coenzyme A synthetase ACSM3, mitochondrial (Q3UNX5; physiological direction left-to-right; experimental; PMID:11470804)
- Homo sapiens (Human): ACSM3, Acyl-coenzyme A synthetase ACSM3, mitochondrial (Q53FZ2; physiological direction left-to-right; by similarity)
- Pongo abelii (Sumatran orangutan) (Pongo pygmaeus abelii): ACSM3, Acyl-coenzyme A synthetase ACSM3, mitochondrial (Q5REV5; physiological direction left-to-right; by similarity)
- Rattus norvegicus (Rat): Acsm3, Acyl-coenzyme A synthetase ACSM3, mitochondrial (Q6SKG1; physiological direction left-to-right; by similarity)

Literature: PMID:23300257, PMID:11470804
